Saa2
Organism: Mus musculus
Protein name: Serum amyloid A-2 protein

Receptors in cell-cell communication lists:
Fpr2 (Formyl peptide receptor 2): listed by CellChatDB v2, LIANA mouse consensus, OmniPath ligrecextra; SAA signalling; secreted signaling; stimulation; PMID 22610094, 9892621, 26130702
Adra2a (Alpha-2A adrenergic receptor): listed by LIANA mouse consensus, OmniPath ligrecextra; PMID 32196115
Fpr1 (N-formyl peptide receptor 1): listed by LIANA mouse consensus, OmniPath ligrecextra; PMID 10753626
Mtnr1a (Melatonin receptor type 1A): listed by LIANA mouse consensus, OmniPath ligrecextra; PMID 32196115
Scarb1 (Scavenger receptor class B member 1): listed by LIANA mouse consensus, OmniPath ligrecextra; stimulation; PMID 15576377, 15561721
Cd36 (Platelet glycoprotein 4): listed by LIANA mouse consensus
Fpr-s1 (Formyl peptide receptor-related sequence 1): listed by OmniPath ligrecextra; stimulation; PMID 9892621, 22610094, 26130702
G5E8D5: listed by OmniPath ligrecextra; PMID 32196115
Grm7 (Metabotropic glutamate receptor 7): listed by LIANA mouse consensus
Tlr2 (Toll-like receptor 2): listed by LIANA mouse consensus